Pathway figure: Graphical illustration of the PKGI/IRAG2 signaling pathway
Paper: Novel Functional Features of cGMP Substrate Proteins IRAG1 and IRAG2. Sally Prüschenk, et al. Int J Mol Sci. 2023 Jun;24(12). PMC10298018, F3
Candidate Homo sapiens genes, from OCR of the figure and alias matching: FZD4, NMUR1, LPAR3, LGR6, MRGPRX3, MRGPRX4, GPR151, OXER1, GPRC6A, MRGPRX1, VN1R17P, GPR166P, GRM1, GRM2, GRM3, GRM4, GRM5, GRM6, GRM7, GRM8, CASR, GABBR1, GABBR2, GPR156, GPR158, GPR179, GPRC5A, GPRC5B, GPRC5C, GPRC5D, NOS1, NOS2, NOS3, PGC, MTG1, SGCB, GUCY1A2, GUCY1A1, GUCY1B1, GUCY1B2, GNAQ, GNA11, GNA14, GNA15, HSPG2, PLCE1, PLCZ1, PLCB1, PLCB2, PLCB3, PLCB4, PLCD1, PLCD3, PLCD4, PLCG1, PLCG2, IRAG2, ITPR1, ITPR3

Caption: Graphical illustration of the PKGI/IRAG2 signaling pathway. IRAG2 is phosphorylated in a cGMP-dependent manner and enhances Ca2+ release from the ER. The enhanced Ca2+ release might be mediated due to PKGI-dependent phosphorylation of IRAG2
